Regulated entity: TAP1
Type: protein
Organism: Homo sapiens
Identifier: Q03518
Protein name: Antigen peptide transporter 1

Curated causal relations that act on it:
1. IRF2 (Interferon regulatory factor 2) increases the expression of TAP1 by transcriptional regulation (indirect).
  Evidence (PMID 15778351; Homo sapiens): We also show that this cytokine-dependent expression of TAP1 transcripts depends on STAT1 and IFN regulatory factor-2 (IRF-2), but not on IRF-1, and provide evidence that IRF-2 constitutively binds to the TAP1 gene promoter and enhances TAP1 promoter activity.
2. STAT1 (Signal transducer and activator of transcription 1-alpha/beta) increases the expression of TAP1 by transcriptional regulation (indirect).
  Evidence (PMID 15778351; Homo sapiens): We also show that this cytokine-dependent expression of TAP1 transcripts depends on STAT1 and IFN regulatory factor-2 (IRF-2), but not on IRF-1, and provide evidence that IRF-2 constitutively binds to the TAP1 gene promoter and enhances TAP1 promoter activity. We show that IRF-2 forms a complex with STAT1 and the cytokine-responsive region of the TAP1 promoter in any TPO or IFN-gamma target cells tested.
3. regorafenib (chemical) down-regulates the activity of TAP1 by chemical inhibition.
  Evidence (PMID 26254357; Homo sapiens): It is suggested that in vitro, regorafenib is an inhibitor of ABCB1 and ABCG2, but not a substrate, and that its active metabolites, M2 (N-Oxide metabolite) and M5 (N-Oxide/N-desmethyl metabolite), are substrates of ABCB1 and ABCG3